Decrease, Adenosine triphosphate pool leads to Increase, Cell death
Key event relationship 2214, AOP-Wiki
Upstream event: Decrease, Adenosine triphosphate pool
Downstream event: Increase, Cell death

Part of:
- Mitochondrial ATP synthase antagonism leading to growth inhibition (2) (AOP 291)